MNXR122884: phosphate acyltransferase

Reaction: a fatty acyl-[acyl-carrier protein] (MNXM1134333) + phosphate (MNXM9) = an acyl phosphate (MNXM1999) + a soluble [acyl-carrier protein] (MNXM740695)
Not balanced or not checked.
Compounds:
- a fatty acyl-[acyl-carrier protein] (MNXM1134333; metacycM:Fatty-acyl-ACPs), C15H24N3O9PS*3, charge -1, SMILES [*]N[C@@H](COP(=O)([O-])OCC(C)(C)[C@@H](O)C(=O)NCCC(=O)NCCSC([*])=O)C([*])=O
- phosphate (MNXM9; chebi:43474), HO4P, charge -2, SMILES [H]OP(=O)([O-])[O-]
- an acyl phosphate (MNXM1999; chebi:59918), CO5P*, charge -2, SMILES [*]C(=O)OP(=O)([O-])[O-]
- a soluble [acyl-carrier protein] (MNXM740695; metacycM:ACP), C14H25N3O8PS*2, charge -1, SMILES [*]N[C@@H](COP(=O)([O-])OCC(C)(C)[C@@H](O)C(=O)NCCC(=O)NCCS)C([*])=O
EC numbers: 2.3.1.274 (phosphate acyltransferase)

The same reaction in each source database:
- MetaCyc RXN-9590: a fatty acyl-[acyl-carrier protein] + phosphate <=> an acyl phosphate + a soluble [acyl-carrier protein]
